Text mining of the figure suggests these Homo sapiens genes: CERK, SMS, UGCG, SGPL1

Caption: Pathways involved in the formation of complex sphingolipids (SLs). Relevant pathways involved in the formation of complex SL. Depicted next to the different SL species are enzymes involved in the formation and degradation of ceramide‐1‐phosphate (A), sphingomyelin (SM) (B), glucosylceramides (C) as well as for the catabolism of ceramides including the salvage pathway (D) and the degradation pathway (E). Additionally, inhibitors for the pharmacological alteration of SL metabolism are depicted in red. The image was created with ChemDraw Professional
Paper: Impact of Nutrition on Sphingolipid‐Regulated Physiology: A Review. Jonas Voß, et al. Mol Nutr Food Res. 2025 Aug 08;69(20). PMC12538533, F2
Pathway figure: Pathways involved in the formation of complex sphingolipids (SLs)
